Causal activity model. Organism: Homo sapiens.

1. cardiolipin phospholipase D activity, enabled by PLD6 [direct assay: PMID 17028579]
   cardiolipin(2-) => 1,2-diacyl-sn-glycerol 3-phosphate(2-) [PMID 17028579]
   occurs in: mitochondrial outer membrane [PMID 17028579]
   part of: phospholipid biosynthetic process (part of mitochondrial fusion) [PMID 17028579]
2. mitochondrion-mitochondrion outer membrane tether activity, enabled by NME3 [direct assay: PMID 37584589]
   input: 1,2-diacyl-sn-glycerol 3-phosphate(2-) [PMID 37584589]
   occurs in: mitochondrial outer membrane [PMID 37584589]
   part of: mitochondrial fusion [PMID 37584589]

Gene products: NME3, PLD6

Model: PLD6-induced mitochondrial tethering through phosphatidic acid binding by NME3 (Human)